Tll1 (MGI:MGI:106923)
Organism: Mus musculus
Type: Gene Ontology causal activity model

Annotated activities:
- Tll1 has collagen binding [direct assay: PMID 12393877]